Organism: Homo sapiens

Steps in order:

(1) palmitoyl-CoA + DHAP => 1-palmitoylglycerone phosphate + CoASH
Peroxisomal glyceronephosphate O-acyltransferase (GNPAT) catalyzes the reaction of palmitoyl-CoA and DHAP to form 1-palmitoyl glycerone phosphate (1-palmitoyl dihydroxyacetone phosphate) and CoASH. The active form of the enzyme is one subunit of a heterotrimer with two molecules of the alkylglycerone phosphate synthase (AGPS) enzyme (Biermann et al. 1999). It was first purified and characterized biochemically by Ofman and Wanders (1994). Mutations in the GNPAT gene are associated with rhizomelic chondrodysplasia type 2 (Ofman et al. 1998, 2001).
PalmCoA + DHAP → CoA-SH + Palmitoylglycerone phosphate
Location: peroxisomal matrix
Enzyme or catalyst: GNPAT:AGPS complex, glycerone-phosphate O-acyltransferase activity (active unit: GNPAT) (EC 2.3.1.42)
Where:
  PalmCoA = palmitoyl-CoA(4-)
  DHAP = glycerone phosphate(2-)
  CoA-SH = coenzyme A(4-)
  Palmitoylglycerone phosphate = 1-palmitoylglycerone 3-phosphate(2-)
  GNPAT:AGPS complex = complex of AGPS:FAD, GNPAT
  AGPS:FAD = complex of AGPS, FAD(3-)
References, PMID: 11237722, 8186247, 9536089, 10215861
Next: step 2

(2) 1-palmitoylglycerone phosphate + hexadecanol => O-hexadecylglycerone phosphate + palmitate
Peroxisomal alkylglycerone phosphate synthase (AGPS) catalyzes the reaction of 1-palmitoylglycerone phosphate and hexadecanol to form O-hexadecylglycerone phosphate and palmitate. The active form of the enzyme is post-translationally cleaved to remove its 58 aminoterminal residues, has a molecule of FAD as a cofactor, and occurs in the peroxisome as a complex with glyceronephosphate O-acyltransferase (GNPAT) (Biermann et al. 1999; Bierman and van den Bosch 1999; de Vet et al. 2000).
HXOL + Palmitoylglycerone phosphate → PALM + GO3P
Location: peroxisomal matrix
Enzyme or catalyst: GNPAT:AGPS complex, alkylglycerone-phosphate synthase activity (active unit: AGPS:FAD) (EC 2.5.1.26)
Where:
  HXOL = hexadecan-1-ol
  PALM = hexadecanoate
  GO3P = 1-alkylglycerone 3-phosphate(2-)
References, PMID: 10415121, 10692424, 10215861
Follows, from another pathway: ABCD1-3 dimers transfer LCFAs from cytosol to peroxisomal matrix
Next: step 3

(3) Movement of O-hexadecylglycerone phosphate from the peroxisomal matrix to the cytosol
O-hexadecylglycerone phosphate is synthesized in the peroxisomal matrix but its further metabolism takes place in the cytosol and endoplasmic reticulum. The mechanism by which it leaves the peroxisome is unknown (Nagan and Zoeller 2001).
GO3P [peroxisomal matrix] → GO3P [cytosol]
References, PMID: 11275267
Next: step 4

(4) DHRS7B reduces GO3P to HXDG3P
DHRS7B (Dehydrogenase/reductase SDR family member 7B) catalyzes the reaction of NADPH and GO3P (O-hexadecyldihydroxyacetone phosphate) to form HXDG3P (1-hexadecyl glycerol-3-phosphate) and NADP+. The enzyme is associated with the outer face of the peroxisomal membrane; its substrates and products are thought to be cytosolic. The properties of the human enzyme are inferred from those of an activity purified from guinea pig liver (Datta et al. 1990). More recent studies of HXDG3P metabolism in cultured human cells in which DHRS7B activity was knocked down confirm the specificity of the human enzyme (Lodhi et al. 2012).
GO3P + NADPH + H+ → HXDG3P + NADP+
Location: cytosol
Enzyme or catalyst: DHRS7B [peroxisomal membrane], acylglycerone-phosphate reductase (NADP+) activity (EC 1.1.1.101)
Where:
  HXDG3P = 1-hexadecyl-sn-glycerol 3-phosphate
References, PMID: 2335525, 22863804
Leads on, in another pathway, to: 1-acyl LPA is acylated to PA by AGPAT (LPAAT)

Genes (3): AGPS, DHRS7B, GNPAT

These steps make up the pathway: Plasmalogen biosynthesis
Reactome R-HSA-75896; GO: ether lipid biosynthetic process (GO:0008611)

Part of: Wax and plasmalogen biosynthesis

1-Acylglycerol-3-phosphate is synthesized from dihydroxyacetone phosphate, an acyl CoA molecule and NADPH + H+ in four reactions catalyzed by peroxisomal enzymes, either in the matrix of the organelle or associated with its membrane. These reactions are annotated here for palmityl (C16:0) CoA. In a series of less well-characterized reactions in the cytosol and endoplasmic reticulum, these molecules are converted to ether lipids (plasmalogens). The functions of plasmalogens are not well understood. They are an abundant subclass of phospholipids, however, and defects in their metabolism are associated with serious human disease (de Vet et al. 1999; Nagan and Zoeller 2001).
References, PMID: 10553003, 11275267